Candidate Homo sapiens genes, from OCR of the figure and alias matching: PRKCH, PRKCI, ARHGAP1, PRKCG, PRKCA, PIK3R1, PRKCD, PRKCE, PRKCB, CSH2, PRKCQ, PIK3CA, PRKD3, PRKCZ

Caption: Mutations observed in the PI3KCA and p85α. The amino acids residues show mutations in the indicated protein domains. A. Hot spot mutations of PI3KCA in HNSCC are E545K/G/K and p.H1047R/L as indicted in orange boxes. B. The site of mutations of regulatory subunit PIK3R1 (also known as p85α) are found within the RhoGAP-binding domain and the iSH2 domain.
Paper: The determinants of head and neck cancer: Unmasking the PI3K pathway mutations. Fernanda S. Giudice, et al. J Carcinog Mutagen. ;Suppl 5:003. PMC4130654, Figure 5
Pathway figure: Mutations observed in the PI3KCA and p85A
